GBE1 (glucan (1,4-alpha-), branching enzyme 1)
Signalling relations curated in SPIKE. Organism: Homo sapiens.

- Interacts with: PGD (IP) [PMID 16169070]